Reaction: 4-hydroxycyclophosphamide (MNXM2945) = Aldophosphamide (MNXM2968)
Mass and charge balanced.
Compounds:
- 4-hydroxycyclophosphamide (MNXM2945; chebi:1864), C7H15Cl2N2O3P, charge 0, SMILES O=P1(N(CCCl)CCCl)NC(O)CCO1
- Aldophosphamide (MNXM2968; chebi:2560), C7H15Cl2N2O3P, charge 0, SMILES NP(=O)(OCCC=O)N(CCCl)CCCl

The same reaction in each source database:
- KEGG: 4-Hydroxycyclophosphamide <=> Aldophosphamide
- ModelSEED: 4-Hydroxycyclophosphamide = Aldophosphamide

Names: R08278

Source identifiers: KEGG R08278, ModelSEED rxn11806
MetaNetX MNXR111833
